# (Gal)2 (GalNAc)1 (GlcNAc)5 (LFuc)1 (Man)3 (Neu5Ac)3
KEGG glycan G04581

## Properties
  Mass: 3067.8
  Composition: (Gal)2 (GalNAc)1 (GlcNAc)5 (LFuc)1 (Man)3 (Neu5Ac)3

## Cross-references
  CCSD
  GlyTouCan: G45747TC
  JCGGDB: JCGG-STR011055
